Reaction: Pyruvate + ATP <-> Phosphoenolpyruvate + ADP (SABIO-RK) (part 10 of 10)

Trypanosoma brucei: pyruvate kinase (EC 2.7.1.40). Source: Pyruvate kinase of Trypanosoma brucei: overexpression, purification, and functional characterization of wild-type and mutated enzyme (PMID 9693062).
  ADP + Phosphoenolpyruvate => Pyruvate + ATP; rate law Hill Cooperativity; recombinant; pH 7.2, 25 °C; Hill coefficient(Phosphoenolpyruvate) 3.16 ± 0.3, concentration(ADP) 0.002 M, kcat 338 ± 10.5 s^-1, S_half(Phosphoenolpyruvate) 0.00128 ± 1e-05 M, concentration(Phosphoenolpyruvate) 0 to 0.002 M
  Phosphoenolpyruvate + ADP => Pyruvate + ATP; activated by Fructose 2,6-bisphosphate; rate law Hill Cooperativity; recombinant; pH 7.2, 25 °C; concentration(Fructose 2,6-bisphosphate) 1e-06 M, S_half(Phosphoenolpyruvate) 5.5e-05 ± 1.1e-05 M, concentration(ADP) 0.002 M, Hill coefficient(Phosphoenolpyruvate) 1, concentration(Phosphoenolpyruvate) 0 to 0.002 M, kcat 316 ± 5.2 s^-1
  ADP + Phosphoenolpyruvate => ATP + Pyruvate; activated by Fructose 2,6-bisphosphate; rate law Hill Cooperativity; recombinant; pH 7.2, 25 °C; S_half(Phosphoenolpyruvate) 0.00027 ± 4e-05 M, Hill coefficient(Phosphoenolpyruvate) 1, concentration(Fructose 2,6-bisphosphate) 1e-07 M, concentration(Phosphoenolpyruvate) 0 to 0.002 M, kcat 341.3 ± 12.1 s^-1, concentration(ADP) 0.002 M
  ADP + Phosphoenolpyruvate => ATP + Pyruvate; activated by Fructose 2,6-bisphosphate; rate law Hill Cooperativity; recombinant; pH 7.2, 25 °C; concentration(ADP) 0.002 M, S_half(Phosphoenolpyruvate) 6e-05 ± 8e-06 M, concentration(Fructose 2,6-bisphosphate) 1e-05 M, Hill coefficient(Phosphoenolpyruvate) 1, concentration(Phosphoenolpyruvate) 0 to 0.002 M, kcat 328 ± 11.2 s^-1
  Phosphoenolpyruvate + ADP => ATP + Pyruvate; rate law Michaelis-Menten; recombinant; pH 7.2, 25 °C; Km(ADP) 0.000109 ± 4.8e-05 M, concentration(ADP) 0 to 0.002 M, kcat 281.2 ± 41.7 s^-1, concentration(Phosphoenolpyruvate) 0.002 M
  ADP + Phosphoenolpyruvate => ATP + Pyruvate; rate law Michaelis-Menten; recombinant; pH 7.2, 25 °C; kcat 316.3 ± 11.7 s^-1, concentration(ADP) 0 to 0.002 M, concentration(Phosphoenolpyruvate) 0.005 M, Km(ADP) 7e-05 ± 1e-06 M
  ADP + Phosphoenolpyruvate => ATP + Pyruvate; Hill coefficient(Phosphoenolpyruvate) 3.18 ± 0.14, S_half(Phosphoenolpyruvate) 0.00373 ± 0.0002 M, concentration(ADP) 0.002 M, kcat 225 ± 11.2 s^-1, concentration(Phosphoenolpyruvate) 0 to 0.002 M
  ADP + Phosphoenolpyruvate => ATP + Pyruvate; activated by Fructose 2,6-bisphosphate; kcat 211.2 ± 43.3 s^-1, concentration(Phosphoenolpyruvate) 0 to 0.002 M, concentration(Fructose 2,6-bisphosphate) 1e-06 M, S_half(Phosphoenolpyruvate) 0.00088 ± 0.00035 M, Hill coefficient(Phosphoenolpyruvate) 1.46 ± 0.64, concentration(ADP) 0.002 M
  Phosphoenolpyruvate + ADP => ATP + Pyruvate; activated by Fructose 2,6-bisphosphate; concentration(ADP) 0.002 M, S_half(Phosphoenolpyruvate) 0.002 ± 1e-05 M, concentration(Phosphoenolpyruvate) 0 to 0.002 M, Hill coefficient(Phosphoenolpyruvate) 1.49 ± 0.09, kcat 225.2 ± 10.1 s^-1, concentration(Fructose 2,6-bisphosphate) 1e-07 M
  Phosphoenolpyruvate + ADP => Pyruvate + ATP; activated by Fructose 2,6-bisphosphate; concentration(Phosphoenolpyruvate) 0 to 0.002 M, kcat 157.5 ± 7.5 s^-1, Hill coefficient(Phosphoenolpyruvate) 1, concentration(Fructose 2,6-bisphosphate) 1e-05 M, concentration(ADP) 0.002 M, S_half(Phosphoenolpyruvate) 4.9e-05 ± 4e-06 M
  ADP + Phosphoenolpyruvate => ATP + Pyruvate; Km(ADP) 7.6e-05 ± 1.3e-05 M, concentration(Phosphoenolpyruvate) 0.002 M, kcat 42.7 ± 0.2 s^-1, concentration(ADP) 0 to 0.002 M
  ADP + Phosphoenolpyruvate => ATP + Pyruvate; kcat 106 ± 2.7 s^-1, concentration(ADP) 0 to 0.002 M, Km(ADP) 5.5e-05 ± 2e-06 M, concentration(Phosphoenolpyruvate) 0.005 M
  Phosphoenolpyruvate + ADP => ATP + Pyruvate; S_half(Phosphoenolpyruvate) 0.00127 ± 3e-05 M, Hill coefficient(Phosphoenolpyruvate) 2.67 ± 0.38, kcat 357.3 ± 17.7 s^-1, concentration(ADP) 0.002 M, concentration(Phosphoenolpyruvate) 0 to 0.002 M
  ADP + Phosphoenolpyruvate => ATP + Pyruvate; concentration(ADP) 0 to 0.002 M, S_half(ADP) 0.000126 ± 2.1e-05 M, Hill coefficient(ADP) 1.9 ± 0.56, kcat 355.3 ± 95.2 s^-1, concentration(Phosphoenolpyruvate) 0.002 M
  Phosphoenolpyruvate + ADP => Pyruvate + ATP; concentration(ADP) 0 to 0.002 M, kcat 351.2 ± 16.9 s^-1, Hill coefficient(ADP) 2.21 ± 0.26, concentration(Phosphoenolpyruvate) 0.005 M, S_half(ADP) 6.7e-05 ± 1.1e-05 M
  ADP + Phosphoenolpyruvate => Pyruvate + ATP; Hill coefficient(Phosphoenolpyruvate) 1.99 ± 0.75, kcat 340.5 ± 78.5 s^-1, concentration(ADP) 0.002 M, S_half(Phosphoenolpyruvate) 0.00203 ± 0.00147 M, concentration(Phosphoenolpyruvate) 0 to 0.002 M
  ADP + Phosphoenolpyruvate => ATP + Pyruvate; concentration(ADP) 0 to 0.002 M, kcat 168.7 ± 13 s^-1, Km(ADP) 0.000114 ± 2.5e-05 M, concentration(Phosphoenolpyruvate) 0.002 M
  ADP + Phosphoenolpyruvate => Pyruvate + ATP; concentration(ADP) 0 to 0.002 M, kcat 228.8 ± 12.6 s^-1, concentration(Phosphoenolpyruvate) 0.005 M, Km(ADP) 6.6e-05 ± 1e-06 M
  Phosphoenolpyruvate + ADP => Pyruvate + ATP; S_half(Phosphoenolpyruvate) 0.00388 ± 0.00018 M, kcat 312.3 ± 7 s^-1, Hill coefficient(Phosphoenolpyruvate) 2.56 ± 0.11, concentration(Phosphoenolpyruvate) 0 to 0.002 M, concentration(ADP) 0.002 M
  ADP + Phosphoenolpyruvate => ATP + Pyruvate; activated by Fructose 2,6-bisphosphate; Hill coefficient(Phosphoenolpyruvate) 0.83 ± 0.11, concentration(Phosphoenolpyruvate) 0 to 0.002 M, concentration(Fructose 2,6-bisphosphate) 1e-06 M, concentration(ADP) 0.002 M, kcat 267 ± 21.5 s^-1, S_half(Phosphoenolpyruvate) 0.00031 ± 0.00011 M
  Phosphoenolpyruvate + ADP => ATP + Pyruvate; activated by Fructose 2,6-bisphosphate; concentration(Fructose 2,6-bisphosphate) 1e-07 M, Hill coefficient(Phosphoenolpyruvate) 1.37 ± 0.16, concentration(ADP) 0.002 M, concentration(Phosphoenolpyruvate) 0 to 0.002 M, S_half(Phosphoenolpyruvate) 0.000332 ± 8.5e-05 M, kcat 257 ± 13.3 s^-1
  Phosphoenolpyruvate + ADP => ATP + Pyruvate; Hill coefficient(ADP) 1.016, concentration(Phosphoenolpyruvate) 0.002 M, concentration(ADP) 0 to 0.002 M, kcat 231 ± 9.9 s^-1, S_half(ADP) 0.000115 ± 8e-06 M
  Phosphoenolpyruvate + ADP => ATP + Pyruvate; concentration(ADP) 0 to 0.002 M, S_half(ADP) 0.000173 ± 8e-06 M, Hill coefficient(ADP) 0.9976, kcat 279 ± 7.7 s^-1, concentration(Phosphoenolpyruvate) 0.005 M
  Phosphoenolpyruvate + ADP => Pyruvate + ATP; activated by Fructose 1,6-bisphosphate; rate law Hill Cooperativity; recombinant; pH 7.2, 25 °C; Hill coefficient(Fructose 1,6-bisphosphate) 1, S_half(Fructose 1,6-bisphosphate) 2.6e-05 ± 9e-06 M, concentration(Phosphoenolpyruvate) 0.0007 M, kcat 231.2 ± 22.8 s^-1, concentration(Fructose 1,6-bisphosphate) 0 to 0.0006 M, concentration(ADP) 0.0003 M
  Phosphoenolpyruvate + ADP => ATP + Pyruvate; activated by Fructose 2,6-bisphosphate; rate law Hill Cooperativity; recombinant; pH 7.2, 25 °C; concentration(Phosphoenolpyruvate) 0.0007 M, S_half(Fructose 2,6-bisphosphate) 1.3e-08 ± 6e-09 M, kcat 234.8 ± 18 s^-1, Hill coefficient(Fructose 2,6-bisphosphate) 1, concentration(ADP) 0.0003 M, concentration(Fructose 2,6-bisphosphate) 0 to 6e-06 M
  ADP + Phosphoenolpyruvate => Pyruvate + ATP; activated by Fructose 1,6-bisphosphate; S_half(Fructose 1,6-bisphosphate) 0.000214 ± 3.3e-05 M, Hill coefficient(Fructose 1,6-bisphosphate) 1, concentration(Phosphoenolpyruvate) 0.0007 M, concentration(ADP) 0.0003 M, concentration(Fructose 1,6-bisphosphate) 0 to 0.0006 M, kcat 126.2 ± 0.5 s^-1
  ADP + Phosphoenolpyruvate => ATP + Pyruvate; activated by Fructose 2,6-bisphosphate; Hill coefficient(Fructose 2,6-bisphosphate) 2.11 ± 0.39, concentration(Fructose 2,6-bisphosphate) 0 to 6e-06 M, concentration(Phosphoenolpyruvate) 0.0007 M, kcat 128.8 ± 1.3 s^-1, concentration(ADP) 0.0003 M, S_half(Fructose 2,6-bisphosphate) 6.8e-08 ± 1e-09 M
  Phosphoenolpyruvate + ADP => ATP + Pyruvate; activated by Fructose 1,6-bisphosphate; S_half(Fructose 1,6-bisphosphate) 2e-05 ± 9e-06 M, Hill coefficient(Fructose 1,6-bisphosphate) 1, concentration(Phosphoenolpyruvate) 0.0007 M, concentration(Fructose 1,6-bisphosphate) 0 to 0.0006 M, concentration(ADP) 0.0003 M, kcat 234 ± 20.7 s^-1
  Phosphoenolpyruvate + ADP => ATP + Pyruvate; activated by Fructose 2,6-bisphosphate; concentration(Fructose 2,6-bisphosphate) 0 to 6e-06 M, concentration(Phosphoenolpyruvate) 0.0007 M, Hill coefficient(Fructose 2,6-bisphosphate) 1, kcat 226.3 ± 22.3 s^-1, S_half(Fructose 2,6-bisphosphate) 1e-08 ± 6e-09 M, concentration(ADP) 0.0003 M
  ADP + Phosphoenolpyruvate => Pyruvate + ATP; activated by Fructose 1,6-bisphosphate; S_half(Fructose 1,6-bisphosphate) 6e-05 ± 1.3e-05 M, concentration(Fructose 1,6-bisphosphate) 0 to 0.0006 M, concentration(ADP) 0.0003 M, Hill coefficient(Fructose 1,6-bisphosphate) 1, concentration(Phosphoenolpyruvate) 0.0007 M, kcat 172 ± 11 s^-1
  ADP + Phosphoenolpyruvate => Pyruvate + ATP; activated by Fructose 2,6-bisphosphate; concentration(Fructose 2,6-bisphosphate) 0 to 6e-06 M, kcat 171.7 ± 12 s^-1, concentration(ADP) 0.0003 M, Hill coefficient(Fructose 2,6-bisphosphate) 1, concentration(Phosphoenolpyruvate) 0.0007 M, S_half(Fructose 2,6-bisphosphate) 4.6e-08 ± 1.4e-08 M
  Phosphoenolpyruvate + ADP => ATP + Pyruvate; activated by Fructose 1,6-bisphosphate; concentration(Phosphoenolpyruvate) 0.0007 M, concentration(ADP) 0.0003 M, S_half(Fructose 1,6-bisphosphate) 7.9e-05 ± 2e-06 M, kcat 133.3 ± 0.7 s^-1, concentration(Fructose 1,6-bisphosphate) 0 to 0.0006 M, Hill coefficient(Fructose 1,6-bisphosphate) 0.985
  Phosphoenolpyruvate + ADP => ATP + Pyruvate; activated by Fructose 2,6-bisphosphate; S_half(Fructose 2,6-bisphosphate) 1.42e-08 ± 6e-10 M, kcat 127 ± 1 s^-1, concentration(ADP) 0.0003 M, Hill coefficient(Fructose 2,6-bisphosphate) 1.01, concentration(Fructose 2,6-bisphosphate) 0 to 6e-06 M, concentration(Phosphoenolpyruvate) 0.0007 M
Trypanosoma brucei: pyruvate kinase (EC 2.7.1.40), PYK2 (P30616), PYK1 (P30615). Source: Purification in a single step and kinetic characterization of the pyruvate kinase of Trypanosoma brucei (PMID 3185619).
  Phosphoenolpyruvate + ADP => ATP + Pyruvate; rate law Michaelis-Menten; pH 7.5, 22 °C; Km(ADP) 0.000114 ± 1.3e-05 M, Vmax 0.003467 ± 0.0003667 mol s^-1 g^-1, concentration(ADP) 0 to 0.002 M, concentration(Phosphoenolpyruvate) 0.002 M
  Phosphoenolpyruvate + ADP => Pyruvate + ATP; activated by Fructose 2,6-bisphosphate; rate law Michaelis-Menten; pH 7.5, 22 °C; concentration(Fructose 2,6-bisphosphate) 1e-05 M, Vmax 0.003333 ± 0.0001667 mol s^-1 g^-1, Km(ADP) 0.000108 ± 6e-06 M, concentration(ADP) 0 to 0.002 M, concentration(Phosphoenolpyruvate) 0.002 M
Trypanosoma cruzi: pyruvate kinase (EC 2.7.1.40). Source: On the regulatory properties of the pyruvate kinase from Trypanosoma cruzi epimastigotes (PMID 2668108).
  Phosphoenolpyruvate + ADP => ATP + Pyruvate; tissue epimastigote; rate law Hill Cooperativity; pH 6.8, 30 °C; Hill coefficient(Phosphoenolpyruvate) 2.4, S_half(Phosphoenolpyruvate) 0.00058 M, concentration(ADP) 0.002 M, Vmax 4.7e-06 mol s^-1 g^-1, concentration(Phosphoenolpyruvate) 0 to 0.002 M
  Phosphoenolpyruvate + ADP => Pyruvate + ATP; tissue epimastigote; activated by Fructose 2,6-bisphosphate; rate law Hill Cooperativity; pH 6.8, 30 °C; Vmax 5.733e-06 mol s^-1 g^-1, Hill coefficient(Phosphoenolpyruvate) 1.16, S_half(Phosphoenolpyruvate) 0.00012 M, concentration(Phosphoenolpyruvate) 0 to 0.002 M, concentration(ADP) 0.002 M, concentration(Fructose 2,6-bisphosphate) 1.5e-06 M
  Phosphoenolpyruvate + ADP => ATP + Pyruvate; tissue epimastigote; rate law Hill Cooperativity with product inhibition; pH 6.8, 30 °C; concentration(Phosphoenolpyruvate) 0 to 0.002 M, concentration(ATP) 0.005 M, Hill coefficient(Phosphoenolpyruvate) 3.34, Vmax 6.233e-06 mol s^-1 g^-1, S_half(Phosphoenolpyruvate) 0.00186 M, concentration(ADP) 0.002 M
  ADP + Phosphoenolpyruvate => Pyruvate + ATP; tissue epimastigote; activated by Fructose 2,6-bisphosphate; rate law Hill Cooperativity with product inhibition; pH 6.8, 30 °C; S_half(Phosphoenolpyruvate) 0.00015 M, Hill coefficient(Phosphoenolpyruvate) 0.97, concentration(Fructose 2,6-bisphosphate) 1.5e-06 M, Vmax 6.5e-06 mol s^-1 g^-1, concentration(Phosphoenolpyruvate) 0 to 0.002 M, concentration(ADP) 0.002 M, concentration(ATP) 0.005 M
  ADP + Phosphoenolpyruvate => Pyruvate + ATP; tissue epimastigote; inhibited by Phosphate; rate law Hill Cooperativity with inhibition; pH 6.8, 30 °C; concentration(ADP) 0.002 M, S_half(Phosphoenolpyruvate) 0.00216 M, concentration(Phosphoenolpyruvate) 0 to 0.002 M, Vmax 7.417e-06 mol s^-1 g^-1, concentration(Phosphate) 0.005 M, Hill coefficient(Phosphoenolpyruvate) 3.05
  Phosphoenolpyruvate + ADP => Pyruvate + ATP; tissue epimastigote; activated by Fructose 2,6-bisphosphate; inhibited by Phosphate; rate law Hill Cooperativity with inhibition; pH 6.8, 30 °C; Hill coefficient(Phosphoenolpyruvate) 0.9, concentration(ADP) 0.002 M, concentration(Phosphate) 0.005 M, concentration(Fructose 2,6-bisphosphate) 1.5e-06 M, S_half(Phosphoenolpyruvate) 0.00015 M, concentration(Phosphoenolpyruvate) 0 to 0.002 M, Vmax 7.767e-06 mol s^-1 g^-1
  Phosphoenolpyruvate + ADP => Pyruvate + ATP; tissue epimastigote; rate law Hill Cooperativity; pH 6.8, 30 °C; S_half(ADP) 0.00037 M, concentration(Phosphoenolpyruvate) 0.0003 M, Hill coefficient(ADP) 1.5, Vmax 3.883e-06 mol s^-1 g^-1, concentration(ADP) 0 to 0.01 M
  Phosphoenolpyruvate + ADP => ATP + Pyruvate; tissue epimastigote; activated by Fructose 2,6-bisphosphate; rate law Hill Cooperativity; pH 6.8, 30 °C; Vmax 7.417e-06 mol s^-1 g^-1, concentration(Fructose 2,6-bisphosphate) 1.5e-06 M, S_half(ADP) 0.00015 M, concentration(ADP) 0 to 0.01 M, Hill coefficient(ADP) 0.99, concentration(Phosphoenolpyruvate) 0.0003 M
  ADP + Phosphoenolpyruvate => ATP + Pyruvate; tissue epimastigote; activated by Fructose 2,6-bisphosphate; rate law Hill Cooperativity; pH 6.8, 30 °C; concentration(Fructose 2,6-bisphosphate) 0 to 3e-06 M, concentration(Phosphoenolpyruvate) 0.0003 M, concentration(ADP) 0.002 M, S_half(Fructose 2,6-bisphosphate) 1.7e-07 M, Hill coefficient(Fructose 2,6-bisphosphate) 1.07, Vmax 2.883e-06 mol s^-1 g^-1
  ADP + Phosphoenolpyruvate => Pyruvate + ATP; tissue epimastigote; activated by Fructose 2,6-bisphosphate; inhibited by Phosphate; rate law Hill Cooperativity with inhibition; pH 6.8, 30 °C; Hill coefficient(Fructose 2,6-bisphosphate) 1.58, concentration(Phosphoenolpyruvate) 0.0003 M, concentration(ADP) 0.002 M, Vmax 3.533e-06 mol s^-1 g^-1, concentration(Fructose 2,6-bisphosphate) 0 to 3e-06 M, S_half(Fructose 2,6-bisphosphate) 4.6e-07 M, concentration(Phosphate) 0.0005 M
  ADP + Phosphoenolpyruvate => ATP + Pyruvate; tissue epimastigote; activated by Fructose 2,6-bisphosphate; inhibited by Phosphate; rate law Hill Cooperativity with inhibition; pH 6.8, 30 °C; concentration(ADP) 0.002 M, concentration(Fructose 2,6-bisphosphate) 0 to 3e-06 M, concentration(Phosphate) 0.005 M, Hill coefficient(Fructose 2,6-bisphosphate) 2.34, S_half(Fructose 2,6-bisphosphate) 2.65e-06 M, Vmax 5.2e-06 mol s^-1 g^-1, concentration(Phosphoenolpyruvate) 0.0003 M
  Phosphoenolpyruvate + ADP => ATP + Pyruvate; tissue epimastigote; activated by Fructose 2,6-bisphosphate; rate law Hill Cooperativity with product inhibition; pH 6.8, 30 °C; concentration(ADP) 0.002 M, concentration(Fructose 2,6-bisphosphate) 0 to 3e-06 M, concentration(Phosphoenolpyruvate) 0.0003 M, Vmax 4.167e-06 mol s^-1 g^-1, Hill coefficient(Fructose 2,6-bisphosphate) 2.01, concentration(ATP) 0.005 M, S_half(Fructose 2,6-bisphosphate) 7.9e-07 M
  Phosphoenolpyruvate + ADP => Pyruvate + ATP; tissue epimastigote; rate law Hill Cooperativity; pH 6.8, 30 °C; concentration(Phosphoenolpyruvate) 0.0003 M, concentration(ADP) 0.002 M, Vmax 2.217e-06 mol s^-1 g^-1, Hill coefficient(Fructose 1,6-bisphosphate) 1.02, S_half(Fructose 1,6-bisphosphate) 0.000122 M
  Phosphoenolpyruvate + ADP => ATP + Pyruvate; tissue epimastigote; inhibited by Phosphate; concentration(Phosphoenolpyruvate) 0.0003 M, IC50(Phosphate) 0.0005 M, concentration(ADP) 0.002 M
  Phosphoenolpyruvate + ADP => ATP + Pyruvate; tissue epimastigote; concentration(ADP) 0.002 M, IC50(ATP) 0.0009 M, concentration(Phosphoenolpyruvate) 0.0003 M
Ustilago maydis: pyruvate kinase (EC 2.7.1.40), UMAG_00157 (A0A0D1E735). Source: Glycolysis in Ustilago maydis (PMID 18803552).
  ADP + Phosphoenolpyruvate => ATP + Pyruvate; pH 6.4, 28 °C; concentration(ADP) 1e-05 to 0.003 M, Vmax 2.167e-05 ± 6.667e-06 mol s^-1 g^-1, concentration(Phosphoenolpyruvate) 0.00125 M, Km(ADP) 0.00042 M, Vmax 2.5e-05 ± 1.667e-05 mol s^-1 g^-1
  ADP + Phosphoenolpyruvate => ATP + Pyruvate; pH 6.4, 28 °C; Km(ADP) 0.00031 M, Vmax 1e-05 mol s^-1 g^-1, concentration(Phosphoenolpyruvate) 0.00125 M, concentration(ADP) 1e-05 to 0.003 M, Vmax 4.167e-06 ± 3.333e-06 mol s^-1 g^-1
  Phosphoenolpyruvate + ADP => ATP + Pyruvate; pH 6.4, 28 °C; concentration(Phosphoenolpyruvate) 5e-06 to 0.001 M, concentration(ADP) 0.003 M, Km(Phosphoenolpyruvate) 0.00012 M
  ADP + Phosphoenolpyruvate => ATP + Pyruvate; pH 6.4, 28 °C; Km(Phosphoenolpyruvate) 0.00033 M, concentration(ADP) 0.003 M, concentration(Phosphoenolpyruvate) 5e-06 to 0.001 M
  ADP + Phosphoenolpyruvate => ATP + Pyruvate; Vmax 2e-05 ± 3.333e-06 mol s^-1 g^-1, concentration(Phosphoenolpyruvate) 0.00125 M, concentration(ADP) 0.003 M
  Phosphoenolpyruvate + ADP => ATP + Pyruvate; cofactor Fructose 1,6-bisphosphate; concentration(Phosphoenolpyruvate) 0.00125 M, concentration(Fructose 1,6-bisphosphate) 0.00024 to 0.001 M, concentration(ADP) 0.003 M, Vmax 1.333e-05 mol s^-1 g^-1, Vmax 2e-05 mol s^-1 g^-1, Vmax 8.333e-06 mol s^-1 g^-1, Vmax 1.833e-05 ± 5e-06 mol s^-1 g^-1
  ADP + Phosphoenolpyruvate => ATP + Pyruvate; cofactor Fructose 1,6-bisphosphate; Vmax 1.833e-05 ± 3.333e-06 mol s^-1 g^-1, concentration(Phosphoenolpyruvate) 0.00125 M, concentration(ADP) 0.003 M, concentration(Fructose 1,6-bisphosphate) 0.00024 to 0.001 M
Zapus hudsonius: pyruvate kinase (EC 2.7.1.40). Source: Regulation of liver metabolism by enzyme phosphorylation during mammalian hibernation (PMID 2948958).
  ADP + Phosphoenolpyruvate => ATP + Pyruvate; tissue liver; pH 7, 23 °C; S_half(Phosphoenolpyruvate) 0.00047 ± 0.0001 M, Hill coefficient(Phosphoenolpyruvate) 0.99 ± 0.07, Vmax 2.4e-07 ± 2.717e-08 katal g^-1, concentration(ADP) 0.005 M, concentration(Phosphoenolpyruvate) 0.005 M
  Phosphoenolpyruvate + ADP => ATP + Pyruvate; tissue liver; pH 7, 23 °C; S_half(Phosphoenolpyruvate) 0.00112 ± 0.00017 M, Vmax 2.067e-07 ± 6.833e-08 katal g^-1, concentration(ADP) 0.005 M, Hill coefficient(Phosphoenolpyruvate) 1.05 ± 0.12, concentration(Phosphoenolpyruvate) 0.005 M
  Phosphoenolpyruvate + ADP => ATP + Pyruvate; tissue liver; pH 7, 23 °C; concentration(Phosphoenolpyruvate) 0.005 M, Vmax 2.115e-06 ± 2.967e-08 katal g^-1, S_half(Phosphoenolpyruvate) 0.00044 ± 7e-05 M, concentration(ADP) 0.005 M, Hill coefficient(Phosphoenolpyruvate) 0.89 ± 0.09
  Phosphoenolpyruvate + ADP => ATP + Pyruvate; tissue liver; activated by Fructose 1,6-bisphosphate; inhibited by L-Alanine; pH 7, 23 °C; Activation constant(Fructose 1,6-bisphosphate) 2.7e-07 ± 2e-08 M, IC50(L-Alanine) 0.014 ± 0.00206 M, concentration(ADP) 0.005 M, concentration(Phosphoenolpyruvate) 5e-05 M
  ADP + Phosphoenolpyruvate => ATP + Pyruvate; tissue liver; activated by Fructose 1,6-bisphosphate; inhibited by L-Alanine; pH 7, 23 °C; IC50(L-Alanine) 0.0175 ± 0.00312 M, Activation constant(Fructose 1,6-bisphosphate) 6.6e-07 ± 2.3e-07 M, concentration(ADP) 0.005 M, concentration(Phosphoenolpyruvate) 5e-05 M
  Phosphoenolpyruvate + ADP => ATP + Pyruvate; tissue liver; activated by Fructose 1,6-bisphosphate; inhibited by L-Alanine; pH 7, 23 °C; concentration(ADP) 0.005 M, IC50(L-Alanine) 0.00221 ± 0.00044 M, Activation constant(Fructose 1,6-bisphosphate) 1.18e-06 ± 2.9e-07 M, concentration(Phosphoenolpyruvate) 5e-05 M
Zymomonas mobilis: pyruvate kinase (EC 2.7.1.40), ZMO0152 (Q5NR78). Source: Isolation and properties of the glycolytic enzymes from Zymomonas mobilis. The five enzymes from glyceraldehyde-3-phosphate dehydrogenase through to pyruvate kinase (PMID 3026343).
  Phosphoenolpyruvate + ADP => ATP + Pyruvate; rate law Michaelis-Menten; recombinant; pH 6.5, 25 °C; concentration(Phosphoenolpyruvate) 0.0005 M, Vmax 0.005 mol s^-1 g^-1, Km(Phosphoenolpyruvate) 8e-05 M, concentration(ADP) 0.001 M
  Phosphoenolpyruvate + ADP => ATP + Pyruvate; rate law Michaelis-Menten; recombinant; pH 6.5, 25 °C; concentration(Phosphoenolpyruvate) 0.001 M, Vmax 0.005 mol s^-1 g^-1, concentration(ADP) 0.0005 M, Km(ADP) 0.00017 M